Compound: Bay-K-8644
KEGG compound C13758
Also called: BayK8644

[Properties]
  Formula: C16H15F3N2O4
  Exact mass: 356.0984
  Mol weight: 356.2965

[Cross-references]
  CAS: 71145-03-4
  PubChem: 586344
  ChEBI: 34555
  NIKKAJI: J21.728J
